Regulated operon: ydhK
Organism: Bacillus subtilis 168
Source: DBTBS 4.1

Genes
Genes Synonyms Direction Genome position Function COG ID
ydhK
+ 624492..625109

 

Operon evidence: Genome analysis
Reference:

Promoters

Binding factor Regulation Location Absolute position Binding seq.(cis-element) Experimental evidence
SigB Promoter ND 624374..624415 TTATGTTTGGCTTTGCAAACAAAGGGGAATAGGACAAACTGC Petersohn A, et al. (1999): HB

Terminator

Terminator sequence Absolute position Position from stop codon Free energy [kcal/mol] Downstream of
AAAAATCCTCCTTTTACAAGGAGGATTTTTTTGCTGTTTG
     >>>>>>>>    <<<<<<<<
625117..625136
8..27
-13.2
ydhK
